Reaction: nitrite + H(+) + H2O = hydroxylamine + O2
Mass and charge balanced.
Compounds:
- nitrite (MNXM107; chebi:16301), NO2, charge -1, SMILES O=N[O-]
- H(+) (MNXM1; mnx:PROTON), H, charge 1, SMILES [H+]
- H2O (WATER; mnx:WATER), H2O, charge 0, SMILES [H]O[H]
- hydroxylamine (MNXM730229; chebi:15429), H3NO, charge 0, SMILES [H]ON([H])[H]
- O2 (MNXM735438; chebi:15379), O2, charge 0, SMILES O=O

The same reaction in each source database:
- KEGG: Nitrite + H2O <=> Hydroxylamine + Oxygen
- KEGG: Hydroxylamine + Oxygen <=> Nitrite + H2O + H+
- MetaCyc: hydroxylamine + dioxygen => nitrite + H2O + H+
- Rhea: hydroxylamine + O2 = nitrite + H2O + H(+)
- ModelSEED: H2O + Nitrite = O2 + Hydroxylamine
- ModelSEED: O2 + Hydroxylamine = H2O + Nitrite

Names: hydroxylamine:oxygen oxidoreductase; Hydroxylamine:oxygen oxidoreductase; HAO (ambiguous; R00793; cf. EC 1.7.99.8, hydroxylamine oxidoreductase); hydroxylamine oxidase; hydroxylamine oxidoreductase (ambiguous; HAONITRO-RXN.p; hydroxylamine oxidase (cytochrome)
EC numbers: 1.7.3.4 (Transferred entry: 1.7.2.6 and 1.7.3.6); 1.7.3.6 (hydroxylamine oxidase (cytochrome))
Source identifiers: KEGG R00793, KEGG R10230, MetaCyc RXN-13595, Rhea 19969, ModelSEED rxn00570, ModelSEED rxn19884
MetaNetX MNXR106689
